Organism: Homo sapiens
Source: UniProt family, family

Members (9):
- ASIC1, ASIC2, ASIC3, ASIC4, ASIC5, SCNN1A, SCNN1B, SCNN1D, SCNN1G

Category: Amiloride-sensitive sodium channel (TC 1.A.6)